Pathway figure: Schematic depiction of unfolded protein response (UPR) signaling cascade, and the interplay between endoplasmic reticulum (ER) stress response and inflammation
Paper: Endoplasmic Reticulum Stress and Intestinal Inflammation: A Perilous Union. Sanchez Preethi Eugene, et al. Front Immunol. 2020;11:543022. PMC7723926, F1
Possible Homo sapiens genes, matched automatically to the figure's text: ATF6, EIF2A, RTCB, MT-TA, ATF4, XBP1, MIR17, IL6, TXNIP, NLRP3

Caption: Schematic depiction of unfolded protein response (UPR) signaling cascade, and the interplay between endoplasmic reticulum (ER) stress response and inflammation. (A) Oligomerization of IRE1α in the presence of unfolded proteins promotes the endoribonuclease activity of IRE1α and unconventional splicing of XBP1 generating functional XBP1 that regulates gene expression. IRE1α promotes RIDD-dependent mRNA decay and reduces protein overload in the ER lumen. (B) Activated PERK drives phosphorylation of eIF2α resulting in translational block. At this juncture, selective IRES dependent translation of ATF4 is promoted to induce chaperones and mitigate oxidative stress as well as apoptosis. (C) Dissociation of BiP from ATF6 leads to translocation of ATF6 from the ER membrane to Golgi promoting its cleavage by S1P and S2P generating functional ATF6 that regulates UPR genes. (D) In IRE1α pathway, the RNase domain is involved in Xbp1 splicing and RIDD mechanism upregulates the expression of pro-inflammatory cytokines TNFα, IL-6 and IL-1β; the kinase domain activates JNK and IKK signaling pathway that results in apoptosis and inflammation respectively. Additionally, activation of proton-sensing OGR1 is responsible for ER-stress mediated response via IRE1α-JNK-XBP1s axis. The kinase activity of ATF6 leads to phosphorylation of AKT ensuing inflammation via NF-κB signaling. The cleaved p50ATF6α acts as a transcription factor and upregulates the expression of APR genes and ER co-chaperone p58IPK that in turn blocks the phosphorylation of eIF2α. PERK is one of the kinases that phosphorylate eIF2α at Ser 51, which enables selective translation of ATF4. ATF4 drives the expression of CHOP and pro-inflammatory cytokines such as IL-6, IL-8, and RANTES. Induced expression of CHOP abrogates pro-survival signaling leading to cell death. Notably, the translational block decreases further translation of IκB ensuing inflammation due to increase in NF-κB. Nrf2, another notable target phosphorylated by PERK that is known to manifest antioxidant response. Created with BioRender.com.
